# lysine demethylase 4C
Class: enzyme
Family: Histone demethylases
Genes: human KDM4C; mouse Kdm4c; rat Kdm4c

Ligands:
1. IOX1 (inhibitor, inhibition; pIC50 6.2; human; PMID 24504543)
2. zavondemstat (inhibitor, inhibition; pIC50 6.0-7.0; human)